Organism: Bacillus subtilis 168
Source: SubtiWiki

Genes in order:
1. yhdN (BSU_09530): aldo/keto reductase, specific for NADP
2. plsC (BSU_09540): acyl-ACP:1-acylglycerolphosphate acyltransferase

Repressed by: fapR
Sigma factor: sigB

Operon: yhdN to plsC operon
